Pathway figure: ZIP1 expression and zinc accumulation in the pathway and bioenergetics of citrate production and citrate oxidation in normal versus malignant prostate cells
Paper: Zinc as an anti-tumor agent in prostate cancer and in other cancers. Renty B. Franklin, et al. Arch Biochem Biophys. ;463(2):211-217. PMC1991338, F1
Candidate Homo sapiens genes, from OCR of the figure and alias matching: CS, MAL, CIT

Caption: The role of ZIP1 expression and zinc accumulation in the pathway and bioenergetics of citrate production and citrate oxidation in normal versus malignant prostate cells.
